methylglyoxal degradation III (MetaCyc pathway; reactions matched in BKMS-react)

1. methylglyoxal + NADPH = 1-hydroxyacetone + NADP+
   enzyme:  (EC 1.1.1); alcohol dehydrogenase (EC 1.1.1.1) [Homo sapiens ADH1A, ADH1B, ADH1C, ADH6, ADH7, ADH5; Mus musculus Adh1, Adh7, Adh5; Saccharomyces cerevisiae S288C ADH1, ADH2, ADH3, ADH4, ADH5, SFA1; Escherichia coli K-12 yiaY, adhE, adhP, eutG, frmA; Arabidopsis thaliana ADH1, At1g22430, At1g22440, At1g32780, At1g64710, At4g22110, At5g24760, At5g42250, ADH2]; sepiapterin reductase (L-erythro-7,8-dihydrobiopterin forming) (EC 1.1.1.153) [Homo sapiens SPR; Mus musculus Spr]; alcohol dehydrogenase (NADP+) (EC 1.1.1.2) [Homo sapiens AKR1A1, AKR7A3; Mus musculus Akr1a1; Saccharomyces cerevisiae S288C ADH6, ADH7, YPR1; Escherichia coli K-12 ahr, dkgA, dkgB, gpr, yahK, yeaE, yqhD]; aldose reductase (EC 1.1.1.21) [Homo sapiens AKR1B1; Mus musculus Akr1b7, Akr1b8, Akr1b1; Saccharomyces cerevisiae S288C GRE3]; glycerol dehydrogenase (NADP+) (EC 1.1.1.72); trans-1,2-dihydrobenzene-1,2-diol dehydrogenase (EC 1.3.1.20) [Homo sapiens AKR1C1, AKR1C2, DHDH; Mus musculus Dhdh]
   note: natural substrates
   ids: KEGG R02528; MetaCyc RXN0-4281; SABIO-RK 2450; BRENDA BS188596
2. (S)-1,2-propanediol + NAD+ = hydroxyacetone + NADH
   enzyme: no enzyme assigned; galactitol 2-dehydrogenase (L-tagatose-forming) (EC 1.1.1.406); glycerol dehydrogenase (EC 1.1.1.6) [Escherichia coli K-12 gldA]
   note: natural substrates
   ids: MetaCyc RXN-8632; BRENDA BS371404
Gene names in square brackets are Swiss-Prot proteins with that EC number.